Androstenedione (cpd00237) in ModelSEED biochemistry

formula C19H26O2, charge 0, mass 286.0; SMILES C[C@]12CCC(=O)C=C1CC[C@@H]1[C@@H]2CC[C@]2(C)C(=O)CC[C@@H]12; InChIKey AEMFNILZOJDQLW-QAGGRKNESA-N

Synonyms: 4-ANDROSTENE-3-17-DIONE; 4-Androstene-3,17-dione; 4-androstene-3,17-dione; Androst-4-ene-3,17-dione; Delta(4)-androsten-3,17-dione; Delta(4)-androstene-3,17-dione; androst-4-en-3,17-dione; androst-4-ene-3,17-dione

KEGG C00280; MetaCyc ANDROST4ENE; ChEBI 16422; BiGG andrstndn

Formed in:
- NAD + Testosterone <=> NADH + H+ + Androstenedione (rxn01336, EC 1.1.1.239, 1.1.1.51)
- NAD + DHA <=> NADH + H+ + Androstenedione (rxn01337, EC 1.1.1.145, 5.3.3.1)
- NADP + Testosterone <=> NADPH + H+ + Androstenedione (rxn01338, EC 1.1.1.51, 1.1.1.64)
- NADP + DHA <=> NADPH + H+ + Androstenedione (rxn01339, EC 1.1.1.145, 5.3.3.1)
- 17alpha-Hydroxyprogesterone <=> Acetaldehyde + Androstenedione (rxn01341, EC 4.1.2.30)
- Androstanedione + A <=> Androstenedione + AH2 (rxn06053, EC 1.3.99.5)
- 5beta-Androstane-3,17-dione + A <=> Androstenedione + AH2 (rxn06054, EC 1.3.99.6)
- NADPH + O2 + 17alpha-Hydroxyprogesterone => H2O + NADP + Acetate + Androstenedione (rxn11740, EC 1.14.13.54)
- O2 + 17alpha-Hydroxyprogesterone + AH2 <=> H2O + Acetate + Androstenedione + A (rxn12161, EC 1.14.99.9)
- NADP + 5beta-Androstane-3,17-dione <=> NADPH + H+ + Androstenedione (rxn14099, EC 1.3.1.3)
- 26-Hydroxycholest-4-en-3-one => Androstenedione (rxn16757)
- 5-Androstene-3,17-dione <=> Androstenedione (rxn16802, EC 5.3.3.1)
- Testosterone + NAD-P-OR-NOP <=> H+ + Androstenedione + NADH-P-OR-NOP (rxn16891, EC 1.1.1.51)
- NADP + Androstanedione <=> NADPH + H+ + Androstenedione (rxn22407, EC 1.3.1.-)
- 3-oxo-23,24-bisnorchol-4-en-17-ol-22-oyl-CoA <=> Propionyl-CoA + Androstenedione (rxn23148, EC 2.3.1.-)
- Androstenedione [inside] <=> Androstenedione [outside] (rxn32183)
- O2 + 17alpha-Hydroxyprogesterone + Reduced flavin <=> H2O + Acetate + 2 H+ + Androstenedione + Flavin (rxn44013)
- Androstanedione + Acceptor <=> Androstenedione + Donor-H2 (rxn48390)
- O2 + 17alpha-Hydroxyprogesterone + reduced [NADPH--hemoprotein reductase] <=> H2O + Acetate + 2 H+ + Androstenedione + oxidized [NADPH--hemoprotein reductase] (rxn48928)
- Testosterone + Sulfur-Acceptors <=> 2 H+ + Androstenedione + Donor-H2 (rxn51508)
- 17-hydroxy-3-oxochol-4-en-22-oyl-CoA <=> Propionyl-CoA + Androstenedione (rxn52324)
- Androstanedione + Sulfur-Acceptors <=> 2 H+ + Androstenedione + Donor-H2 (rxn53063)
Consumed in:
- NADPH + O2 + H+ + Androstenedione => H2O + NADP + 19-Hydroxyandrostenedione (rxn01340, EC 1.14.14.1)
- Androstenedione => 7alpha-Hydroxyandrostenedione (rxn01342)
- O2 + Androstenedione + AH2 <=> H2O + Testololactone + A (rxn06052, EC 1.14.99.12)
- O2 + Androstenedione + Reduced adrenodoxin <=> H2O + 4-Androsten-11beta-ol-3,17-dione + Oxidized adrenodoxin (rxn06229, EC 1.14.15.4)
- NADPH + O2 + H+ + Androstenedione => H2O + NADP + Testololactone (rxn11739, EC 1.14.13.54)
- O2 + Androstenedione + Reduced flavoprotein <=> H2O + 19-Hydroxyandrostenedione + Oxidized flavoprotein (rxn11954, EC 1.14.14.1, 1.14.14.14)
- O2 + Androstenedione + Reduced flavoprotein <=> H2O + 7alpha-Hydroxyandrostenedione + Oxidized flavoprotein (rxn14289, EC 1.14.14.1)
- Androstenedione + A <=> AH2 + Androsta-1,4-diene-3,17-dione (rxn16722, EC 1.3.99.4)
- O2 + Androstenedione + Donor-H2 <=> H2O + Testololactone + Acceptor (rxn17129, EC 1.14.99.12)
- Androstenedione + Acceptor <=> Androsta-1,4-diene-3,17-dione + Donor-H2 (rxn23127, EC 1.3.99.4)
- NADH + O2 + H+ + Androstenedione => H2O + NAD + 9alpha-hydroxy-4-androstene-3,17-dione (rxn23140, EC 1.14.13.-)
- O2 + Androstenedione + Reduced-Flavoproteins <=> H2O + H+ + 19-Hydroxyandrostenedione + Oxidized-Flavoproteins (rxn26974, EC 1.14.14.1)
- 3 O2 + Androstenedione + 3 Reduced flavoprotein <=> 4 H2O + Formate + Estrone + 3 Oxidized flavoprotein (rxn40294)
- O2 + 2 H+ + Androstenedione + 2 Reduced-ferredoxins <=> H2O + 2 Oxidized-ferredoxins + 1alpha-hydroxyandrost-4-ene-3,17-dione (rxn41542)
- O2 + Androstenedione + Reduced flavin <=> H2O + H+ + 19-Hydroxyandrostenedione + Flavin (rxn44385)
- 3 O2 + Androstenedione + 3 Reduced flavin <=> 4 H2O + Formate + 4 H+ + Estrone + 3 Flavin (rxn47689)
- O2 + 2 H+ + Androstenedione + Donor-H2 <=> H2O + Testololactone + Sulfur-Acceptors (rxn49497)
- 3 O2 + Androstenedione + 3 reduced [NADPH--hemoprotein reductase] <=> 4 H2O + Formate + 4 H+ + Estrone + 3 oxidized [NADPH--hemoprotein reductase] (rxn50773)
- O2 + Androstenedione + reduced [NADPH--hemoprotein reductase] <=> H2O + H+ + 19-Hydroxyandrostenedione + oxidized [NADPH--hemoprotein reductase] (rxn50774)
- O2 + Androstenedione + reduced [NADPH--hemoprotein reductase] <=> H2O + H+ + 6beta-hydroxyandrost-4-ene-3,17-dione + oxidized [NADPH--hemoprotein reductase] (rxn52431)
- O2 + 2 H+ + Androstenedione + 2 reduced [2Fe-2S]-[ferredoxin] <=> H2O + 1alpha-hydroxyandrost-4-ene-3,17-dione + 2 oxidized [2Fe-2S]-[ferredoxin] (rxn53020)
- Androstenedione + Sulfur-Acceptors <=> 2 H+ + Androsta-1,4-diene-3,17-dione + Donor-H2 (rxn53065)
- O2 + Androstenedione + reduced [NADPH--hemoprotein reductase] <=> H2O + H+ + 4-Androsten-16alpha-ol-3,17-dione + oxidized [NADPH--hemoprotein reductase] (rxn53452)
- O2 + 2 H+ + Androstenedione + 2 Reduced-adrenal-ferredoxins <=> H2O + 4-Androsten-11beta-ol-3,17-dione + 2 Oxidized-adrenal-ferredoxins (rxn57267)
- Androstenedione => 3-one-23,24-bisnorchol-4-en-22-oate (rxn59435)